ATP1B1 (Homo sapiens): relations recorded in Comparative Toxicogenomics Database
Pathway Commons computed the links between genes from records about chemicals. Many just mean that two genes share a chemical or a treatment in the cited papers.

ATP1B1 has its expression controlled by EGF [PMID 24758408]; NOG [PMID 27188386]; VHL.
ATP1B1 has its state changed by VHL.
ATP1B1 is affected by (-)-epigallocatechin 3-gallate [PMID 22079256]; 17beta-estradiol [PMID 16474171, 24758408, 31614463, 32145629]; 2-methylcholine [PMID 21179406]; 5-aza-2'-deoxycytidine [PMID 17330099, 24452105]; Arsenic Trioxide [PMID 15761015, 25419056]; CGP 52608 [PMID 28238834]; Enterolactone [PMID 19167446]; N(alpha)-methyl-L-tryptophan [PMID 31054353]; aflatoxin B1 [PMID 27153756]; all-trans-retinoic acid [PMID 33167477]; atrazine [PMID 22378314]; benzo[a]pyrene [PMID 31255691]; benzo[a]pyrene diol epoxide I [PMID 20018196]; bisphenol A [PMID 16474171, 26063408, 26512966, 27685785, 29275510, 30816183 and 6 more]; butanal [PMID 26079696]; cadmium dichloride [PMID 33770205]; calcitriol [PMID 21592394]; carbamazepine [PMID 25979313]; chromium(6+) [PMID 28472532, 30690063]; cisplatin [PMID 21858171]; cobalt dichloride [PMID 19376846]; coumestrol [PMID 19167446]; cyclosporin A [PMID 19770486, 22147139, 24907557, 27989131, 30008028]; cytarabine [PMID 21198554]; dibenzo[a,l]pyrene [PMID 31255691].
ATP1B1 is affected by diethylstilbestrol [PMID 25242112, 36621641]; diuron [PMID 21551480, 35967413]; dorsomorphin [PMID 27188386]; doxorubicin [PMID 29803840]; ethanol [PMID 29432896]; formaldehyde [PMID 23649840]; genistein [PMID 16474171]; isoflavones [PMID 17374662]; isoniazide [PMID 30008028]; ivermectin [PMID 32959892]; lead(0) [PMID 28903495]; methylisothiazolinone [PMID 31629900]; methylmercury chloride [PMID 28001369]; nickel atom [PMID 25583101]; ochratoxin A [PMID 30008028]; paracetamol [PMID 17562736, 21420995, 25458485, 26690555, 30008028, 33387578]; perfluorooctanoic acid [PMID 26879310]; phenylmercury acetate [PMID 26272509, 27188386]; picoxystrobin [PMID 33512557]; piroxicam [PMID 21858171]; polychlorobiphenyl [PMID 16474171]; potassium bromate [PMID 30008028]; potassium chromate [PMID 22079256, 22714537]; potassium dichromate [PMID 11678601]; progesterone [PMID 21540246].
ATP1B1 is affected by ribonucleotide; sarin [PMID 19522546]; silicon dioxide [PMID 23806026, 25895662]; tacedinaline [PMID 33770205]; tebufenpyrad [PMID 33512557]; testosterone [PMID 21592394]; thapsigargin [PMID 33770205]; valproic acid [PMID 25979313, 28001369, 29154799, 30008028]; vorinostat [PMID 17330099].
ATP1B1 is in a complex with RORA.